Caption: Modes of response evaluation of neoadjuvant therapy in pancreatic cancera Diagnostic and staging pathway before neoadjuvant therapy; b conventional and emerging ways of evaluating response, either before surgery or after surgery, with advantages and disadvantages. A combination of methods will likely to be used in the future to best evaluate response at baseline, at interim evaluation, and after completion of therapy. PDAC, pancreatic ductal adenocarcinoma; CA19-9, carbohydrate antigen 19-9; ECOG, Eastern Cooperative Oncology Group performance status; NGS, next-generation sequencing; ctDNA, circulating free tumour DNA.
Paper: Call for better response evaluation after neoadjuvant therapy in pancreatic cancer. Claudia Zaharia, et al. Br J Surg. 2023 Mar;110(3):294-296. PMC10364493, F1
Pathway figure: Call for better response evaluation after neoadjuvant therapy in pancreatic cancer
